Jnk pathway (SBML model, repository sybila/biodivine-boolean-models)


Species
- JNK_complex_Cytoplasm: symbol csa1; levels 0-1
- MLK1/2/3_complex: symbol csa2; levels 0-1
- AP-1_complex: symbol csa4; levels 0-1
- SARS-CoV-1 proteins_complex: symbol csa5; levels 0-1; fixed
- MEKK1/4_complex: symbol csa3; levels 0-1
- JNK_complex_Cytoplasm: symbol csa12; levels 0-1; fixed
- MAP2K4_phosphorylated: symbol sa4; levels 0-1; GeneID 6416
- MAP2K7_phosphorylated: symbol sa5; levels 0-1; GeneID 5609
- BCL2_phosphorylated: symbol sa12; levels 0-1; GeneID 596
- Innate Immunity_phenotype: symbol sa16; levels 0-1; GO:0045087
- Apoptosis_phenotype: symbol sa17; levels 0-1; GO:0006915
- Autophagy_phenotype: symbol sa18; levels 0-1; GO:0006914
- ATF2_phosphorylated: symbol sa33; levels 0-1; GeneID 1386
- TP53_phosphorylated: symbol sa34; levels 0-1; GeneID 7157
- TP53 signalling_phenotype: symbol sa36; levels 0-1; GO:0072331
- 3b: symbol sa75; levels 0-1; fixed
- 7a: symbol sa76; levels 0-1; fixed
- 3a: symbol sa77; levels 0-1; fixed
- S: symbol sa78; levels 0-1; fixed

Logical rules
- JNK_complex_Cytoplasm (csa1): level 1 if (sa4 = 1 or sa5 = 1 or sa76 = 1 or sa77 = 1) and csa12 = 1 or csa12 = 1 and sa78 = 1; otherwise 0
   inputs: JNK_complex_Cytoplasm (csa12) (activates), MAP2K4_phosphorylated (activates), MAP2K7_phosphorylated (activates), 7a (activates), 3a (activates), S (activates)
   PMID 17141229, PMID 17267381
   Vero E6 cell Vero E6 cells
- MLK1/2/3_complex: level 1 if csa5 = 1; otherwise 0
   inputs: SARS-CoV-1 proteins_complex (activates)
   PMID 31226023
   Vero E6 cells
- AP-1_complex: level 1 if csa1 = 1 or sa75 = 1; otherwise 0
   inputs: JNK_complex_Cytoplasm (csa1) (activates), 3b (activates)
   PMID 21561061
- MEKK1/4_complex: level 1 if csa5 = 1; otherwise 0
   inputs: SARS-CoV-1 proteins_complex (activates)
   PMID 31226023
   Vero E6 cells
- MAP2K4_phosphorylated: level 1 if csa3 = 1 or csa5 = 1; otherwise 0
   inputs: MEKK1/4_complex (activates), SARS-CoV-1 proteins_complex (activates)
   PMID 31226023
   Vero E6 cells
- MAP2K7_phosphorylated: level 1 if csa2 = 1 or csa5 = 1; otherwise 0
   inputs: MLK1/2/3_complex (activates), SARS-CoV-1 proteins_complex (activates)
   PMID 31226023
   Vero E6 cells
- BCL2_phosphorylated: level 1 if csa1 = 1; otherwise 0
   inputs: JNK_complex_Cytoplasm (csa1) (activates)
   PMID 10567572
- Innate Immunity_phenotype: level 1 if csa4 = 1; otherwise 0
   inputs: AP-1_complex (activates)
   PMID 31226023
- Apoptosis_phenotype: level 1 if sa12 = 0; otherwise 0
   inputs: BCL2_phosphorylated (inhibits)
   PMID 31226023
- Autophagy_phenotype: level 1 if sa12 = 1; otherwise 0
   inputs: BCL2_phosphorylated (activates)
   PMID 31226023
- ATF2_phosphorylated: level 1 if csa1 = 1; otherwise 0
   inputs: JNK_complex_Cytoplasm (csa1) (activates)
   PMID 7824938
- TP53_phosphorylated: level 1 if csa1 = 1; otherwise 0
   inputs: JNK_complex_Cytoplasm (csa1) (activates)
   PMID 9724739
- TP53 signalling_phenotype: level 1 if sa34 = 1; otherwise 0
   inputs: TP53_phosphorylated (activates)
   PMID 9724739